Pathway figure: Overview of the transcriptional regulation of the tetrapyrrole biosynthesis pathway
Paper: The tetrapyrrole biosynthetic pathway and its regulation in Rhodobacter capsulatus. Sébastien Zappa, et al. Adv Exp Med Biol. ;675:229-250. PMC2883787, Fig 2
Possible Homo sapiens genes, matched automatically to the figure's text: COBL, BCHE, F8

Caption: Overview of the transcriptional regulation of the tetrapyrrole biosynthesis pathway. Transcription factors involved are RegA (○, based on gene expression studies; ⌷ based on both gene expression and DNA binding studies), FnrL (◊, repressor; ◈, activator), AerR (⊗), CrtJ (★), HbrL (⊥). Arrows indicate a feedback control by heme operated through CrtJ or HbrL. Genes identified from bioinformatics analysis only, with no experimental studies, are specified with a question mark.
